Ligand: Adam23
Organism: Mus musculus
Protein name: Disintegrin and metalloproteinase domain-containing protein 23

Receptors in cell-cell communication lists:
1. Itgb3 (Integrin beta-3): listed by Cain 2020, ConnectomeDB2025, LIANA mouse consensus, NicheNet v1, OmniPath ligrecextra, Skelly 2018; inferred from the human pair; stimulation; PMID 10749942, 19549921
2. Itga5 (Integrin alpha-5): listed by Cain 2020, LIANA mouse consensus, NicheNet v1, OmniPath ligrecextra, Skelly 2018; stimulation; PMID 10749942
3. Itga4 (Integrin alpha-4): listed by ConnectomeDB2025, LIANA mouse consensus; inferred from the human pair; PMID 28913673
4. Itgav (Integrin alpha-V): listed by ConnectomeDB2025; inferred from the human pair; PMID 10749942, 19549921